MNXR168809: reaction in the MetaNetX namespace

Reaction: reduced [NADPH--hemoprotein reductase] + cholesterol + O2 = oxidized [NADPH--hemoprotein reductase] + 4beta-hydroxycholesterol + H2O
Not balanced or not checked.
Compounds:
- reduced [NADPH--hemoprotein reductase] (MNXM1090405; rheaG:11964)
- cholesterol (MNXM726122; chebi:16113), C27H46O, charge 0, SMILES CC(C)CCC[C@@H](C)[C@H]1CC[C@H]2[C@@H]3CC=C4C[C@@H](O)CC[C@]4(C)[C@H]3CC[C@]12C
- O2 (MNXM735438; chebi:15379), O2, charge 0, SMILES O=O
- oxidized [NADPH--hemoprotein reductase] (MNXM1090406; rheaG:11965)
- 4beta-hydroxycholesterol (MNXM37756; chebi:85778), C27H46O2, charge 0, SMILES CC(C)CCC[C@@H](C)[C@H]1CC[C@H]2[C@@H]3CC=C4[C@@H](O)[C@@H](O)CC[C@]4(C)[C@H]3CC[C@]12C
- H2O (WATER; mnx:WATER), H2O, charge 0, SMILES [H]O[H]

The same reaction in each source database:
- Rhea 46128: cholesterol + reduced [NADPH--hemoprotein reductase] + O2 = 4beta-hydroxycholesterol + oxidized [NADPH--hemoprotein reductase] + H2O + H(+)
